Reaction class: C1a-C1a:C1y+*-*+C1z:*-*; C1y-C1x:C1a-*:C1y+C2y-C1y+C1z; C2x-C1x:*-*:C1z+C2y-C1z+C1z; C2y-C1z:*-C1a:C1a+C1y+C2x-C1a+C1x+C1x
KEGG reaction class RC03132 (atom-type changes at the reaction centre, the different atoms and the matched atoms)

Substrate-product pairs:
  Pentalenolactone F / Pentalenolactone

Reactions:
  Pentalenolactone F + Oxygen + 2 Reduced ferredoxin + 2 H+ <=> Pentalenolactone + 2 Oxidized ferredoxin + 2 H2O (R10162)

Pathways:
  Biosynthesis of various antibiotics (rn00998)
  Metabolic pathways (rn01100)
  Biosynthesis of secondary metabolites (rn01110)

Orthologs:
  pentalenolactone synthase [EC:1.14.19.8] (K17476)
